# Myelin basic protein (gene MBP, UniProt P02686, HMDBP01768, locus 18q23); also called MBP, Myelin A1 protein, Myelin membrane encephalitogenic protein

Organism: Homo sapiens
Type: enzyme
Location: Peripheral membrane protein; Cytoplasmic side; Myelin membrane
General function: Involved in structural constituent of myelin sheath
Specific function: The classic group of MBP isoforms (isoform 4-isoform 14) are with PLP the most abundant protein components of the myelin membrane in the CNS. They have a role in both its formation and stabilization. The smaller isoforms might have an important role in remyelination of denuded axons in multiple sclerosis. The non- classic group of MBP isoforms (isoform 1-isoform 3/Golli-MBPs) may preferentially have a role in the early developing brain long before myelination, maybe as components of transcriptional complexes, and may also be involved in signaling pathways in T- cells and neural cells. Differential splicing events combined with optional post-translational modifications give a wide spectrum of isomers, with each of them potentially having a specialized function. Induces T-cell proliferation
Domains: Myelin_MBP (PF01669)

## Associated metabolites
3-O-Sulfogalactosylceramide (d18:1/24:0) (PMID 2480186)

## Gene Ontology
Function: structural molecule activity; structural constituent of myelin sheath

## References
PMID 14702039, PMID 15489334, PMID 17081983, PMID 17974005, PMID 16177791, PMID 4108501, PMID 2427738, PMID 2425357, PMID 2442403, PMID 2472816, PMID 7504278, PMID 8544862, PMID 1689270, PMID 2426402, PMID 2466844, PMID 7574672, PMID 6201481, PMID 4099924, PMID 7685161, PMID 5128665, PMID 7544282, PMID 9020143, PMID 11080454, PMID 11163233, PMID 16079912